Caption: The oxidative and antioxidant programmes of UPR. The antioxidant (green lines) and oxidative (red lines) pathways of UPR are depicted on the left or on the right, respectively. The PERK and IRE1α/XBP1 pathways promote the maintenance of ER proteostasis as follows. (1) There is PERK-mediated activation of the antioxidant transcription factor NRF2 and the promotion of GSH synthesis []. (2) There is IRE1α/XBP1-mediated induction of the hexosamine biosynthetic pathway (HBP), which is important for the production of UDP-GlcNAc []. On the right, the ER stress-dependent amplification of ROS production (red lines) is depicted. (3) Following ER stress, the increased folding activity of ER augments ROS production. (4) The ER stress increases the MAM-mediated calcium flux to mitochondria that inhibits ETC and increases mitochondrial ROS production; moreover, reduced ATP synthesis from the impaired ETC affects SERCA activity and the consequent ER calcium content which in turn boosts up unfolding []. (5) CHOP, through the induction of Ero1, potentiates calcium efflux from the ER. The higher cytosolic calcium activates the Ca2+/calmodulin-dependent protein kinase II- (CaMKII-) JNK-NOX-protein kinase R (PKR) pathway, which in turn positively feedbacks on CHOP expression [, ]. In addition, Ero1-increased expression potentiates the oxidative protein folding and ROS production. (6) Through microRNA inhibition, the RIDD activity of IRE1 relieves the expression of TXNIP protein that blocks the antioxidant enzyme TRX []. (7) IRE1α activates the tumor necrosis factor α-associated receptor 2 (TRAF2)/ASK1/JNK pathway that further upregulates the NOX-dependent ROS production [, ]. For detailed discussion and references, see the text. Red: reduced; Ox: oxidized; TRX: thioredoxin.
Paper: Targeting the Endoplasmic Reticulum Unfolded Protein Response to Counteract the Oxidative Stress-Induced Endothelial Dysfunction. Giuseppina Amodio, et al. Oxid Med Cell Longev. 2018;2018:4946289. PMC5872601, F2
Pathway figure: Oxidative and antioxidant programmes of UPR
